Pathway figure: Schematic summary highlighting the role of SP and its constituents (PGE2 and EGF) in the regulation of signaling pathway mediating IL-1A (IL-1 alpha) expression in cervical epithelial cells
Paper: Seminal plasma induces the expression of IL-1α in normal and neoplastic cervical cells via EP2/EGFR/PI3K/AKT pathway. Anthonio O Adefuye, et al. J Mol Signal. 2014;9:8-8. PMC4166412, F8
Possible Homo sapiens genes, matched automatically to the figure's text: EGF, PTGER2, SPAG11B, EGFR, PIK3CA, PIK3CB, PIK3CD, PIK3CG, PIK3R3, PIK3R4, PIK3R5, PIK3R6, PIK3R1, PIK3R2, IL1A, AKT1, AKT2, AKT3, TNFRSF9, IL1B

Caption: Schematic summary highlighting the role of SP and its constituents (PGE2 and EGF) in the regulation of signaling pathway mediating IL-1α (IL-1 alpha) expression in cervical epithelial cells. Expressed IL-1α can then bind to its cognate receptor, interleukin-1 receptor type I (IL-1RI) to recruit interleukin-1 receptor accessory protein (IL-1RAP) on same cell leading to the activation of IL-1α signaling pathway (IL-1a pathway).
